Reaction catalysed:
- 2-phenylacetate + reduced [NADPH--hemoprotein reductase] + O2 = (2-hydroxyphenyl)acetate + oxidized [NADPH--hemoprotein reductase] + H2O + H(+)
Rhea reactions: 2-phenylacetate + reduced [NADPH--hemoprotein reductase] + O2 = (2-hydroxyphenyl)acetate + oxidized [NADPH--hemoprotein reductase] + H2O + H(+) (RHEA:53392)
Pathways recorded on its proteins:
- Aromatic compound metabolism; phenylacetate degradation (1)

Swiss-Prot proteins (1 in 1 organisms):
- Aspergillus nidulans (Emericella nidulans): phacA (Q9Y7G5)

This is EC 1.14.14.54, phenylacetate 2-hydroxylase.
Other names: CYP504
Class: Oxidoreductases (EC 1.-.-.-) > Acting on paired donors, with incorporation or reduction of molecular oxygen. The oxygen incorporated need not be derived from O2 (EC 1.14.-.-) > With reduced flavin or flavoprotein as one donor, and incorporation of one atom of oxygen (EC 1.14.14.-)
Comments:
- This cytochrome P450 enzyme, found in Aspergillus nidulans, is involved in the degradation of phenylacetate.
